# ZDHHC2, zinc finger, DHHC-type containing 2 (Homo sapiens)

Lipid-related gene in the LIPID MAPS Proteome Database (LMP005663). Gene ID 51201. UniProt Q9UIJ5.

Synonyms: DHHC2; ZNF372
Alternate names: palmitoyltransferase ZDHHC2; rec; ream; DHHC-2; zinc finger protein 372; reduced expression in cancer protein; zinc finger, DHHC domain containing 2; zinc finger DHHC domain-containing protein 2; reduced expression associated with metastasis protein
Map Location: 8p22
EC Number: 2.3.1.225
Catalytic Activity: Palmitoyl-CoA + [protein]-L-cysteine = [protein]-S-palmitoyl-L-cysteine + CoA.
Disease: Note=Mutations in ZDHHC2 are found in hepatocellular carcinoma and colorectal cancer.
Function: Palmitoyltransferase specific for GAP43 and DLG4/PSD95.
Similarity: Belongs to the DHHC palmitoyltransferase family.
Similarity: Contains 1 DHHC-type zinc finger.
Subcellular Location: Membrane ; Multi-pass membrane protein .
Tissue Specificity: Ubiquitously expressed. Reduced expression in colorectal cancers with liver metastasis.
GO function: palmitoyltransferase activity (IDA); protein-cysteine S-palmitoyltransferase activity (IEA); zinc ion binding (IEA)
GO process: protein palmitoylation (IDA)
GO component: endoplasmic reticulum (IDA); Golgi apparatus (IDA); integral component of plasma membrane (IEA); recycling endosome membrane (IEA)
Domains: Zinc finger, DHHC-type, palmitoyltransferase